MNXR193104: reaction in the MetaNetX namespace

Reaction: L-dehydroascorbate (MNXM1108063) + a reduced two electron carrier (MNXM36) = L-ascorbate (MNXM727871) + Acceptor (MNXM8975)
Not balanced or not checked.
Compounds:
- L-dehydroascorbate (MNXM1108063; chebi:58539), C6H5O6, charge -1, SMILES O=C1O[C-]([C@@H](O)CO)C(=O)C1=O
- a reduced two electron carrier (MNXM36; metacycM:Donor-H2), H4*, charge 0, SMILES [H][*]([H])([H])[H]
- L-ascorbate (MNXM727871; chebi:38290), C6H7O6, charge -1, SMILES O=C1O[C@H]([C@@H](O)CO)C([O-])=C1O
- Acceptor (MNXM8975; keggC:C00028)

The same reaction in each source database:
- MetaCyc RXN-21402: L-ascorbate + an oxidized electron carrier => dehydroascorbate + a reduced two electron carrier
